Reaction: 50 CMP + Phosphatidate (E.coli) = CDPdiacylglycerol (E coli) + 50 H2O
Not balanced or not checked.
Compounds:
- CMP (MNXM1103302; chebi:60377), C9H12N3O8P, charge -2, SMILES NC1=NC(=O)N([C@@H]2O[C@H](COP(=O)([O-])[O-])[C@@H](O)[C@H]2O)C=C1
- Phosphatidate (E.coli) (MNXM729315; biggM:pa_EC)
- CDPdiacylglycerol (E coli) (MNXM45899; biggM:cdpdag_EC)
- H2O (WATER; mnx:WATER), H2O, charge 0, SMILES [H]O[H]

The same reaction in each source database:
- BiGG: CMP C9H12N3O8P + 2 H+ + 0.02 Phosphatidate  (E.coli) = H2O H2O + 0.02 CDPdiacylglycerol (E coli)

Names: CDP-Diacylglycerol pyrophostatase (Ecoli)

Source identifiers: BiGG CDAPPA_EC
MetaNetX MNXR142705
